Causal activity model. Organism: Saccharomyces cerevisiae S288C.

1. activity of YGR054W [mutant phenotype: PMID 38011112]
   is causally upstream of or within negative regulation of translation [mutant phenotype: PMID 38011112]

Gene products: YGR054W

Model: eIF2A (YGR054W) is a negative regulator of translation